Beta-L-arabinosides (cpd22457) in ModelSEED biochemistry

formula C5H9O5R, charge 0; SMILES *O[C@H]1OC[C@H](O)[C@H](O)[C@H]1O

Synonyms: a beta-L-arabinoside; an oligosaccharide with beta-L-arabinopyranose at the non-reducing end

MetaCyc Beta-L-arabinosides

Consumed in:
- H2O + Beta-L-arabinosides <=> Alcohols + L-ARABINOSE (rxn19230, EC 3.2.1.88)
- H2O + Beta-L-arabinosides <=> Alcohols + beta-L-arabinopyranose (rxn43690, EC 3.2.1.88)